Candidate Homo sapiens genes, from OCR of the figure and alias matching: SMAD1, SMAD5, BMP10

Caption: Hypothetic signalling pathway triggered by FK506. If the cell does not receive TGF-β/BMP9 angiogenic signals, the TRβ-I is inhibited by FKBP12, and the pathway is not initiated. In the presence of TGF-β/BMP9, the pathway will be activated with consequent phosphorylation of SMAD and expression of the target genes. After treatment with the immunosuppressant FK506, the same activation of the pathway is observed, as it sequesters the inhibitor of the TRβ-I, FKBP12, which can phosphorylate SMAD (modified from Albiñana et al., 2013 [20]. Created with BioRender.com, accessed on 2 October 2023)
Paper: Tacrolimus as a Promising Drug for Epistaxis and Gastrointestinal Bleeding in HHT. Paloma Álvarez-Hernández, et al. J Clin Med. 2023 Dec;12(23). PMC10706934, F1
Pathway figure: Hypothetic signalling pathway triggered by FK506
